A lipid-related gene of Arabidopsis thaliana (LIPID MAPS Proteome Database).

This is IQD22, protein IQ-domain 22 (Arabidopsis thaliana).